Ligand: FYN
Organism: Homo sapiens
Protein name: Tyrosine-protein kinase Fyn

Receptors in cell-cell communication lists:
- SPN (Leukosialin): listed by CellTalkDB, Cellinker (via LIANA), LRdb; PMID 8910342
- THY1 (Thy-1 membrane glycoprotein): listed by CellTalkDB, LRdb; PMID 25416548